pteridine reductase (EC 1.5.1.33): catalytic mechanism

Pteridine reductase (TbPTR1), isolated from Trypanosoma brucei, is an NADPH-dependent short-chain reductase. TbPTR1 has broad specificity and can catalyse the reduction of biopterin to 5,6,7,8-tetrahydrobiopterin (THB) and folate to tetrahydrofolate. Both these reactants can be reduced from the oxidised or dihydro-state since the mechanism is a two step reduction by two molecules of NADPH. These reactions are important for the salvage of pteridines from the host and so TbPTR1 is a potential drug target for the treatment of African trypanosomiasis. TbPTR1 is a member of the Short-chain dehydrogenase/reductase (SDR) superfamily.
Reference protein: O76290
Reaction: 2 NADPH(4-) (CHEBI:57783) + L-erythro-biopterin (CHEBI:63931) + 2 hydron (CHEBI:15378) => 2 NADP(3-) (CHEBI:58349) + sapropterin (CHEBI:59560)

Mechanism proposal 1 (rating 3 of 3): NADPH binds first, followed by biopterin. NADPH transfers a hydride to C7 of biopterin. The N8 position is then protonated by Tyr174, which is part of a proton shuffling system also involving Asp161. The dihydrobiopterin intermediate dissociates, followed by NADP+. A second molecule of NADPH can then bind, followed by the intermediate. The 4-keto function of the intermediate enolises, with Arg14 stabilising the resulting hydroxyl and the phosphate of NADPH acting as a temporary proton acceptor for the N3 proton. NADPH then transfers a hydride to the C6 position and the N5 position is protonated by a water molecule. The latter is activated by interactions with the 4-hydroxyl group and is reprotonated by the 4-hydroxyl, leading to tautomerisation of THB to the keto-form.
Step 1. NADPH transfers a hydride to the C7 position of biopterin. The N8 position is protonated by Tyr174, which in turn is protonated by Asp161. Since Asp161 is exposed to the bulk solvent it is then protonated by water.
Step 2. Before this step (tautomerisation of the dihydrobiopterin) occurs the dihydrobiopterin must dissociate from the active site, followed by NADP+. A second molecule of NADPH can then bind to the active site, followed by dihydrobiopterin. It is unclear whether the dihydrobiopterin is deprotonated (the base most likely to be the phosphate of the NADPH) or whether it retains the proton, with the intermediate stabilised by the negative charge of the NADPH phosphates.
Step 3. NADPH transfers a hydride to the C6 position of the dihydrobiopterin intermediate. The N5 position is protonated by an activated water. This water then deprotonates the 4-hydroxyl group and causes tautomerisation back to the keto-form.
Chemical components: bimolecular nucleophilic addition, intermediate terminated, overall product formed, native state of enzyme regenerated, hydride transfer, proton relay, unimolecular elimination by the conjugate base, assisted keto-enol tautomerisation, bond polarisation, overall reactant used, intermediate formation, proton transfer
References: Pteridine reductase mechanism correlates pterin metabolism with drug resistance in trypanosomatid parasites. (PMID:11373620); Structure and reactivity of Trypanosoma brucei pteridine reductase: inhibition by the archetypal antifolate methotrexate (PMID:16968221)

Catalytic residues:
- Arg14 (Arg14 in PDB 2c7v chain A, CATH 3.40.50.720): electrostatic stabiliser, hydrogen bond donor, steric role
- Tyr174 (Tyr174 in PDB 2c7v chain A, CATH 3.40.50.720): electrostatic stabiliser, hydrogen bond acceptor, hydrogen bond donor, proton acceptor, proton donor, proton relay
- Asp161 (Asp161 in PDB 2c7v chain A, CATH 3.40.50.720): hydrogen bond acceptor, hydrogen bond donor, proton acceptor, proton donor, proton relay
